# COL16A1
Organism: Homo sapiens
Protein name: Collagen alpha-1(XVI) chain

Receptors in cell-cell communication lists:
ITGB1 (Integrin beta-1): listed by CellTalkDB, LRdb, NicheNet v2, OmniPath ligrecextra; PMID 32196115
ITGA1+ITGB1: listed by CellPhoneDB (via LIANA), ICELLNET (via LIANA), LIANA consensus
ITGA10+ITGB1: listed by CellPhoneDB (via LIANA), ICELLNET (via LIANA), LIANA consensus
ITGA11+ITGB1: listed by CellPhoneDB (via LIANA), ICELLNET (via LIANA), LIANA consensus
ITGA2+ITGB1: listed by CellPhoneDB (via LIANA), ICELLNET (via LIANA), LIANA consensus
ITGB1+ITGA1: listed by CellPhoneDB v5, ICELLNET v2; Adhesion by Collagen/Integrin; adhesion-adhesion; ECM interaction: COL; PMID 15147720, 26857815, 16988024, 21421911
ITGB1+ITGA10: listed by CellPhoneDB v5, ICELLNET v2; Adhesion by Collagen/Integrin; adhesion-adhesion; ECM interaction: COL; PMID 15147720, 26857815, 16988024, 21421911
ITGB1+ITGA11: listed by CellPhoneDB v5, ICELLNET v2; Adhesion by Collagen/Integrin; adhesion-adhesion; ECM interaction: COL; PMID 15147720, 26857815, 16988024, 21421911
ITGB1+ITGA2: listed by CellPhoneDB v5, ICELLNET v2; Adhesion by Collagen/Integrin; adhesion-adhesion; ECM interaction: COL; PMID 15147720, 26857815, 16988024, 21421911
ITGA1 (Integrin alpha-1): listed by NicheNet v2
ITGA10 (Integrin alpha-10): listed by NicheNet v2
ITGA11 (Integrin alpha-11): listed by NicheNet v2
ITGA2 (Integrin alpha-2): listed by NicheNet v2